Ligand: Pcdh9
Organism: Mus musculus

Receptors in cell-cell communication lists:
Ryk (Inactive tyrosine-protein kinase RYK): listed by NicheNet v1; predicted